Protein-L-methionine-R-S-oxides (cpd27942) in ModelSEED biochemistry

formula C5H10NO2R2S, charge 1; SMILES *[NH2+][C@@H](CC[S@@](C)=O)C(*)=O

Synonyms: (2S)-2-amino-4-[(R)-methylsulfinyl]butanoic acid residue; F-actin-L-methionine-S-Oxide-44; F-actin-L-methionine-S-Oxide-47; L-methionine (R)-S-oxide residue; METHIONINE SULFOXIDE; a peptide-L-methionine-(R)-S-oxide; a protein-L-methionine-(R)-S-oxide; an [F-actin]-L-methionine44-(R)-S-oxide

MetaCyc F-actin-L-methionine-S-Oxide-44, F-actin-L-methionine-S-Oxide-47, Protein-L-methionine-R-S-oxides; ChEBI 45764

Formed in:
- H2O + Ox-Thioredoxin + Protein-L-methionine <=> Protein-L-methionine-R-S-oxides + Red-Thioredoxin (rxn17270, EC 1.8.4.12)
- NADPH + O2 + H+ + Cytochrome-c-L-methionine <=> H2O + NADP + Protein-L-methionine-R-S-oxides (rxn41695, EC 1.14.13.225)
- H2O + ETR-Quinones + Protein-L-methionine <=> ETR-Quinols + Protein-L-methionine-R-S-oxides (rxn44756)
- H2O [outside] + ETR-Quinones [inside] + Protein-L-methionine [outside] <=> ETR-Quinols [inside] + Protein-L-methionine-R-S-oxides [outside] (rxn58461)
Consumed in:
- 2 H+ + 2 e- + Protein-L-methionine-R-S-oxides <=> H2O + Protein-L-methionine (rxn46954)
- 2 H+ [outside] + 2 e- [inside] + Protein-L-methionine-R-S-oxides [outside] <=> H2O [outside] + Protein-L-methionine [outside] (rxn59173)